grixazone biosynthesis

Source: MetaCyc pathway diagram

Processes:
1. asp + ATP => ADP + L-aspartyl-4-phosphate
   catalysed by: aspartate kinase II (aspartate kinase II β subunit, aspartate kinase II α subunit) (needs or is activated by ammonium, K+) (inhibited by lys); LysC; LysC (inhibited by leu, lys, S-(2-aminoethyl)-L-cysteine); YclM (needs or is activated by thr) (inhibited by lys); MetL; AT3G02020; aspartate kinase (needs or is activated by Mg2+) (inhibited by thr); ThrA (needs or is activated by L-homoserine) (inhibited by lys, thr); aspartokinase (aspartokinase α subunit, aspartokinase β subunit)
2. NADPH + L-aspartyl-4-phosphate + H+ <=> L-aspartate-semialdehyde + phosphate + NADP+
   catalysed by: Asd (inhibited by ammonium, Na+, tris, borate, N-ethylmaleimide, iodoacetate, p-hydroxymercuribenzoate, K+, L-2-amino-4-oxo-5-chloropentanoate, 5,5'-dithio-bis-2-nitrobenzoate, glutathione, L-cystine); Asd (inhibited by formaldehyde); Asd; aspartate semialdehyde dehydrogenase
3. DHAP + L-aspartate-semialdehyde => 2-amino-4,5-dihydroxy-6-oxo-7-(phosphooxy)heptanoate
   catalysed by: GriI
4. 2-amino-4,5-dihydroxy-6-oxo-7-(phosphooxy)heptanoate => phosphate + H+ + 2 H2O + 3-amino-4-hydroxybenzoate
   catalysed by: GriH
5. NAD(P)H + H+ + 3-amino-4-hydroxybenzoate + ATP => diphosphate + AMP + NAD(P)+ + 3-amino-4-hydroxybenzaldehyde
   catalysed by: 3-amino-4-hydroxybenzoic acid reductase complex (GriD, GriC)
6. 2 O2 + 2 3-amino-4-hydroxybenzaldehyde + N-acetyl-L-cysteine => formate + grixazone A + H+ + 3 H2O
   catalysed by: GriF
7. NAD+ + H2O + grixazone A => grixazone B + 2 H+ + NADH
8. N-acetyl-L-cysteine + 2 O2 + 2 3-amino-4-hydroxybenzoate + H+ => grixazone B + CO2 + 4 H2O
   catalysed by: GriF

Identifier: PWY-7153
